# Ictasol (USAN)
KEGG drug D04495

Efficacy:
- Disinfectant

Classification:
- Anatomical Therapeutic Chemical (ATC) classification > D DERMATOLOGICALS > D10 ANTI-ACNE PREPARATIONS > D10B ANTI-ACNE PREPARATIONS FOR SYSTEMIC USE > D10BX Other anti-acne preparations for systemic use > D10BX01 Ichtasol

Comment:
- ATC code: D10BX01

Cross-references:
- CAS: 12542-33-5
- PubChem: 47206343
